Pathway figure: Hypothetical diagram of the possible targets where melatonin may act against SARS-CoV-2 infection in the CNS
Paper: Coronavirus Disease 2019 (COVID-19) and Its Neuroinvasive Capacity: Is It Time for Melatonin?. Alejandro Romero, et al. Cell Mol Neurobiol. 2020 Aug 9 :1-12. PMC7415199, F2
Candidate Homo sapiens genes, from OCR of the figure and alias matching: TLR2, JAK2, STAT3, NLRP3, IL1B, TMPRSS2

Caption: Hypothetical diagram of the possible targets where melatonin may act against SARS-CoV-2 infection in the CNS. SARS-CoV-2 enters neuronal cells through ACE2, as the receptor binding domain, and TMPRSS2 for spike protein (s protein) priming. Next, SARS-CoV-2 nucleocapsid triggers clathrin-mediated endocytosis enhancing cytoplasm release. Subsequently, the single negative strand RNA [( −)gRNA] synthesized from ( +)gRNA template is used to replicate more copies of viral RNAs. Afterwards, subgenomic RNAs (sgRNAs) synthesized from the ( +)gRNA template encode viral structural and accessory proteins, which are subsequently assembled with newly synthesized viral RNAs in the ER and Golgi, followed by budding into the lumen of the ERGIC to form new virions. Then, virus particles are transported in secretory vesicles to the plasma membrane and released by exocytosis. Furthermore, the entry of SARS-CoV-2 into neuronal cells may dysregulate mitochondrial metabolism increasing ROS and leading to the induction of endoplasmic reticulum stress. In this regard, melatonin's high diffusibility allows it to enter in neuronal cells, it binds to CaM and may act on the Ca2+/CaMKII system, regulating the expression of ACE2, modulating the linking between endoplasmic reticulum stress and inflammatory response and scavenging ROS. However, in both MT1/MT2 and α7nAChR receptors, melatonin-mediated signaling may influence in reduced SARS-CoV-2 entry. When SARS-CoV-2 infects the CNS, it triggers the release of pro-inflammatory cytokines. (i) TNF-α, which acts by binding to TNFR receptor recruiting TRADD. This protein binds to TRAF2 to phosphorylate and activate the IKK. Then, IKK complex phosphorylates IKBα, resulting in the translocation of NF-κB to the nucleus, where it targets many coding genes for mediators of inflammatory responses. (ii) IL-6 induces gene activation in response to cytokine receptor stimulation. STAT3 proteins dimerize and translocate to the nucleus. JAK2/STAT3 signaling is a crucial link acting as a pivotal mediator of neuroinflammation. (iii) The binding of SARS-CoV-2 to the TLR (TLR3/7/9) upregulates the pro-inflammatory transcription factor NF-κB and causes the release of pro-IL-1β which is cleaved by caspase-1, followed by NLRP3 inflammasome activation. Consequently, melatonin may revert these pro-inflammatory effects by inhibiting the JAK2/STAT3 signaling pathway and NF-κB translocation. In addition, as an anti-inflammatory agent, melatonin inhibits the activation of NLRP3 inflammasome. Stimulation (blue colored) or inhibition (red colored) by melatonin and SARS-CoV-2 are also shown. Organelles/structures were not drawn to scale
